Organism: Escherichia coli K-12

Transport:
Propionic acid: Periplasmic Space => Cytosol; transporter in Inner Membrane

Function:
Involved in proline:sodium symporter activity. Catalyzes the sodium-dependent uptake of extracellular L-proline. This protein is also capable of using lithium as the transport cation. Also catalyzes the uptake of propionate.

Enzyme or complex: proline:Na+ symporter (Sodium/proline symporter, putP, UniProt P07117)